Valine  Leucine  and Isoleucine Metabolism in Shewanella oneidensis MR-1
Subsystem of OptFlux repository model iSO783, a genome-scale metabolic model of Shewanella oneidensis MR-1. It holds 31 reactions and 30 genes.

1. acetolactate synthase Also catalyzes ACHBS (ACLS), EC 4.1.3.18
   H + 2 Pyruvate → S 2 Acetolactate + CO2  (cytosol)
   Genes: (SO4346 and SO4347) or (SO2278 and SO2279)

2. acetohydroxy acid isomeroreductase (AHAI), EC 1.1.1.86
   S 2 Acetolactate + H + Nicotinamide adenine dinucleotide phosphate reduced → R 2 3 Dihydroxy 3 methylbutanoate + Nicotinamide adenine dinucleotide phosphate  (cytosol)
   Genes: SO4349

3. dihydroxy acid dehydratase 2 3 dihydroxy 3 methylbutanoate (DHAD1), EC 4.2.1.9
   R 2 3 Dihydroxy 3 methylbutanoate → 3 Methyl 2 oxobutanoate + H2O  (cytosol)
   Genes: SO4345

4. 2 isopropylmalate synthase (IPPS), EC 4.1.3.12
   3 Methyl 2 oxobutanoate + Acetyl CoA + H2O → 3 Carboxy 3 hydroxy 4 methylpentanoate + Coenzyme A + H  (cytosol)
   Genes: SO4236

5. 2 isopropylmalate hydratase (IPPMIb), EC 4.2.1.33
   2 Isopropylmaleate + H2O ⇌ 3 Carboxy 3 hydroxy 4 methylpentanoate  (cytosol)
   Genes: SO4233 and SO4234

6. 2 oxoisovalerate dehydrogenase acylating 3 methyl 2 oxobutanoate (OIVD2), EC 1.2.1.25
   3 Methyl 2 oxobutanoate + Coenzyme A + Nicotinamide adenine dinucleotide → CO2 + Isobutyryl CoA + Nicotinamide adenine dinucleotide reduced  (cytosol)
   Genes: (SO2339 and SO2340) and SO2341 and SO0426

7. valine dehydrogenase (VALDHr), EC 1.4.1.9
   H2O + Nicotinamide adenine dinucleotide + L Valine ⇌ 3 Methyl 2 oxobutanoate + H + Nicotinamide adenine dinucleotide reduced + Ammonium  (cytosol)
   Genes: SO2638

8. valine transaminase (VALTA), EC 2.6.1.42
   2 Oxoglutarate + L Valine ⇌ 3 Methyl 2 oxobutanoate + L Glutamate  (cytosol)
   Genes: SO0340

9. isoleucine transaminase (ILETA), EC 2.6.1.42
   2 Oxoglutarate + L Isoleucine ⇌ S 3 Methyl 2 oxopentanoate + L Glutamate  (cytosol)
   Genes: SO0340

10. isoleucine dehydrogenase (ILEDH2), EC 1.4.1.9
   H2O + L Isoleucine + Nicotinamide adenine dinucleotide ⇌ S 3 Methyl 2 oxopentanoate + H + Nicotinamide adenine dinucleotide reduced + Ammonium  (cytosol)
   Genes: SO2638

11. 2 oxoisovalerate dehydrogenase acylating 3 methyl 2 oxopentanoate (OIVD3), EC 1.2.1.25
   S 3 Methyl 2 oxopentanoate + Coenzyme A + Nicotinamide adenine dinucleotide → 2 Methylbutanoyl CoA + CO2 + Nicotinamide adenine dinucleotide reduced  (cytosol)
   Genes: (SO2339 and SO2340) and SO2341 and SO0426

12. leucine transaminase (LEUTA), EC 2.6.1.42
   2 Oxoglutarate + L Leucine ⇌ 4 Methyl 2 oxopentanoate + L Glutamate  (cytosol)
   Genes: SO0340

13. L leucine dehydrogenase (LLEUDr), EC 1.4.1.9
   H2O + L Leucine + Nicotinamide adenine dinucleotide ⇌ 4 Methyl 2 oxopentanoate + H + Nicotinamide adenine dinucleotide reduced + Ammonium  (cytosol)
   Genes: SO2638

14. 2 oxoisovalerate dehydrogenase acylating 4 methyl 2 oxopentaoate (OIVD1i), EC 1.2.1.25
   4 Methyl 2 oxopentanoate + Coenzyme A + Nicotinamide adenine dinucleotide → CO2 + Isovaleryl CoA + Nicotinamide adenine dinucleotide reduced  (cytosol)
   Genes: (SO2339 and SO2340) and SO2341 and SO0426

15. acyl CoA dehydrogenase isovaleryl CoA (ACOAD8), EC 1.3.99.10
   Isovaleryl CoA + Nicotinamide adenine dinucleotide → 3 Methylbut 2 enoyl CoA + H + Nicotinamide adenine dinucleotide reduced  (cytosol)
   Genes: SO1897

16. methylcrotonoyl CoA carboxylase (MCCC), EC 6.4.1.4
   3 Methylbut 2 enoyl CoA + ATP + Bicarbonate → 3 Methylglutaconyl CoA + ADP + H + Phosphate  (cytosol)
   Genes: SO1894 and SO1896

17. methylglutaconyl CoA hydratase (MGCH), EC 4.2.1.18
   3 Methylglutaconyl CoA + H2O → Hydroxymethylglutaryl CoA  (cytosol)
   Genes: SO1895

18. hydroxymethylglutaryl CoA lyase (HMGL), EC 4.1.3.4
   Hydroxymethylglutaryl CoA → Acetoacetate + Acetyl CoA  (cytosol)
   Genes: SO1893

19. acetyl CoAacetoacetyl CoA transferase (ACACCT), EC 2.8.3.8, 2.8.3.9
   Acetoacetate + Acetyl CoA → Acetoacetyl CoA + Acetate  (cytosol)
   Genes: SO1891 and SO1892

20. 3 hydroxyacyl CoA dehydrogenase (HACOADr), EC 1.1.1.35
   3 Hydroxy 2 methylpropanoate + Nicotinamide adenine dinucleotide → H + S Methylmalonate semialdehyde + Nicotinamide adenine dinucleotide reduced  (cytosol)
   Genes: SO1682

21. methylmalonate semialdehyde dehydrogenase acylating (MMSDHir), EC 1.2.1.27
   Coenzyme A + S Methylmalonate semialdehyde + Nicotinamide adenine dinucleotide → CO2 + Nicotinamide adenine dinucleotide reduced + Propanoyl CoA  (cytosol)
   Genes: SO1678

22. Isoleucyl tRNA synthetase (ILETRS), EC 6.1.1.5
   ATP + L Isoleucine + tRNA Ile HOX → AMP + L Isoleucyl tRNA Ile + Diphosphate  (cytosol)
   Genes: SO3532

23. 3 isopropylmalate dehydrogenase (IPMD), EC 1.1.1.85
   3 Carboxy 2 hydroxy 4 methylpentanoate + Nicotinamide adenine dinucleotide → 3 Carboxy 4 methyl 2 oxopentanoate + H + Nicotinamide adenine dinucleotide reduced  (cytosol)
   Genes: SO4235

24. 2 Oxo 4 methyl 3 carboxypentanoate decarboxylation (OMCDC), EC 1.1.1.85
   3 Carboxy 4 methyl 2 oxopentanoate + H → 4 Methyl 2 oxopentanoate + CO2  (cytosol)
   Genes: SO4235

25. 3 isopropylmalate dehydratase (IPPMIa), EC 4.2.1.33
   3 Carboxy 2 hydroxy 4 methylpentanoate ⇌ 2 Isopropylmaleate + H2O  (cytosol)
   Genes: SO4233 and SO4234

26. Leucyl tRNA synthetase (LEUTRS), EC 6.1.1.4
   ATP + L Leucine + tRNA Leu HOX → AMP + L Leucyl tRNA Leu + Diphosphate  (cytosol)
   Genes: SO1174

27. L threonine deaminase (THRD_L), EC 4.3.1.19
   L Threonine → 2 Oxobutanoate + Ammonium  (cytosol)
   Genes: SO2248 or SO4344

28. 2 aceto 2 hydroxybutanoate synthase (ACHBS), EC 2.2.1.6
   2 Oxobutanoate + H + Pyruvate → S 2 Aceto 2 hydroxybutanoate + CO2  (cytosol)
   Genes: (SO2278 and SO2279) or (SO4346 and SO4347)

29. ketol acid reductoisomerase 2 Aceto 2 hydroxybutanoate (KARA2i), EC 1.1.1.86
   S 2 Aceto 2 hydroxybutanoate + H + Nicotinamide adenine dinucleotide phosphate reduced → R 2 3 Dihydroxy 3 methylpentanoate + Nicotinamide adenine dinucleotide phosphate  (cytosol)
   Genes: SO4349

30. Dihydroxy acid dehydratase 2 3 dihydroxy 3 methylpentanoate (DHAD2), EC 4.2.1.9
   R 2 3 Dihydroxy 3 methylpentanoate → S 3 Methyl 2 oxopentanoate + H2O  (cytosol)
   Genes: SO4345

31. Valyl tRNA synthetase (VALTRS), EC 6.1.1.9
   ATP + tRNA Val HOX + L Valine → AMP + Diphosphate + L Valyl tRNA Val  (cytosol)
   Genes: SO3424